Organism: Cutibacterium acnes (strain DSM 16379 / KPA171202) (Propionibacterium acnes)

Sub-pathway: N-formimidoyl-L-glutamate from L-histidine
Step 3 of 3: Imidazolonepropionase, gene hutI (PPA2169), UniProt Q6A5T8, EC 3.5.2.7
  4-imidazolone-5-propanoate + H2O = N-formimidoyl-L-glutamate [RHEA:23660]
  Cofactors: Zn(2+), Fe(3+)
  Location: Cytoplasm
  Function: Catalyzes the hydrolytic cleavage of the carbon-nitrogen bond in imidazolone-5-propanoate to yield N-formimidoyl-L-glutamate. It is the third step in the universal histidine degradation pathway.
  Evidence for the pathway: by sequence model

Pathway: L-histidine degradation into L-glutamate (amino-acid degradation) in Cutibacterium acnes (strain DSM 16379 / KPA171202) (Propionibacterium acnes).
